Ubiquinone biosynthesis in Plasmodium chabaudi chabaudi

Class: Cofactor biosynthesis

Member: Ubiquinone biosynthesis protein COQ4 homolog, mitochondrial, gene PC000176.04.0, UniProt Q4XQW7, EC 4.1.1.130
  a 4-hydroxy-3-methoxy-5-(all-trans-polyprenyl)benzoate + H(+) = a 2-methoxy-6-(all-trans-polyprenyl)phenol + CO2 [RHEA:81179]
  Cofactors: Zn(2+)
  Location: Mitochondrion inner membrane; Peripheral membrane protein; Matrix side
  Evidence for the pathway: by sequence model
